Pathway figure: Effect of uridine on disease through O-GlcNAcylation
Paper: Uridine and its role in metabolic diseases, tumors, and neurodegenerative diseases. Yueyuan Yang, et al. Front Physiol. 2024;15(NA). PMC10937367, F3
Text mining of the figure suggests these Homo sapiens genes: NEUROD1, AKT1, PDK1, MTOR, FOXO1, G6PD, APP, ID2

Caption: Effect of uridine on disease through O-GlcNAcylation. Uridine can impact diseases by increasing O-GlcNAc of important functional proteins. Current research focuses mainly on diabetes, Alzheimer’s disease, and cancer. Elevated O-GlcNAc levels of specific proteins can worsen blood glucose status by promoting βcell apoptosis, exacerbating insulin resistance, inhibiting glycogen synthesis, promoting gluconeogenesis, among other mechanisms. However, in the short term, it can also promote insulin secretion, partially explaining the differences in the effects of urinary nucleosides on diabetic patients in the short and long term. The typical pathological manifestation of Alzheimer’s disease is hyperphosphorylation of Tau protein and deposition of β-amyloid protein. Supplementation with uridine can provide neuroprotection by increasing O-GlcNAc of Tau protein, reducing Tau phosphorylation, and preventing Tau aggregation. It can also shift the processing of amyloid precursor protein (APP) towards the non-amyloidogenic pathway mediated by α-secretase and away from the amyloidogenic pathway mediated by β-secretase, reducing the production and deposition of β-amyloid protein-induced neurotoxicity. However, high levels of O-GlcNAc can promote tumor development by promoting tumor cell proliferation, inhibiting tumor cell apoptosis, and promoting tumor cell migration. PDX-1:pancreatic and duodenal homeobox-1; NeuroD1:neurogenic differentiation 1; AKT: kinase B; G6PD: Glucose-6-phosphate dehydrogenase; PDK1: phosphoinositide-dependent kinase 1; PFK1: Phosphofructokinase-1; PKM2: pyruvate kinase M2 isoform; IRS: insulin receptor substrate; APP: Amyloid precursor protein; FoxO1:forkhead box O1; HIF-1α:hypoxia-inducible factor 1 α; CREB:cAMP response element-binding protein; Id2:inhibitor of differentiation 2
